Bank1: innate immunity interactions
Curated in InnateDB. Organism: Mus musculus.

Complex of 45 interactors (physical association; Oasl1 dna, Irf7 dna, Fgl2 dna, Ccl5 dna, Edil3 dna, Hist1h2bb dna, Il10 dna, Rsad2 dna, Ccrn4l dna, Mx1 dna, Cd72 dna, Ifih1 dna, Cmpk2 dna, Zfp583 dna, Cbr2 dna, Oas3 dna, Mx2 dna, Gpr85 dna, Ifi27l2a dna, Bank1 dna, Olfr1230 dna, Oasl2 dna, Il27 dna, Stard6 dna, Ddx60 dna, Ddhd1 dna, Nusap1 dna, Nt5c3 dna, Rtp4 dna, Mrto4 dna, Cenpw dna, Htr2a dna, Siglec1 dna, Fbxo39 dna, Rad51 dna, Usp18 dna, Cdkn2c dna, Rdh14 dna, Plk1 dna, Ddx58 dna, Gm5129 dna, Dhx58 dna). chromatin immunoprecipitation assay, macrophage, bone marrow, PMID 22982991